MNXR182986: reaction in the MetaNetX namespace

Reaction: NADH + H(+) + O2 + 2-phenylacetate = (2-hydroxyphenyl)acetate + NAD(+) + H2O
Mass and charge balanced.
Compounds:
- NADH (MNXM10; chebi:57945), C21H27N7O14P2, charge -2, SMILES NC(=O)C1=CN([C@@H]2O[C@H](COP(=O)([O-])OP(=O)([O-])OC[C@H]3O[C@@H](N4C=NC5=C4N=CN=C5N)[C@H](O)[C@@H]3O)[C@@H](O)[C@H]2O)C=CC1
- H(+) (MNXM1; mnx:PROTON), H, charge 1, SMILES [H+]
- O2 (MNXM735438; chebi:15379), O2, charge 0, SMILES O=O
- 2-phenylacetate (MNXM737265; chebi:18401), C8H7O2, charge -1, SMILES O=C([O-])CC1=CC=CC=C1
- (2-hydroxyphenyl)acetate (MNXM2160; chebi:62423), C8H7O3, charge -1, SMILES O=C([O-])CC1=CC=CC=C1O
- NAD(+) (MNXM8; chebi:57540), C21H26N7O14P2, charge -1, SMILES NC(=O)C1=CC=C[N+]([C@@H]2O[C@H](COP(=O)([O-])OP(=O)([O-])OC[C@H]3O[C@@H](N4C=NC5=C4N=CN=C5N)[C@H](O)[C@@H]3O)[C@@H](O)[C@H]2O)=C1
- H2O (WATER; mnx:WATER), H2O, charge 0, SMILES [H]O[H]

The same reaction in each source database:
- ModelSEED rxn39501: NADH + O2 + H+ + Phenylacetic acid = H2O + NAD + 2-Hydroxyphenylacetate
